Pathway figure: How two amino acids become one
Paper: How two amino acids become one. Stephen W. Ragsdale. Nature. 2011 Mar 31;471(7340):583-584. PMC3968831, F1

Caption: Krzycki and colleagues report that l-pyrrolysine forms from two l-lysine molecules in archaea, and propose the following biosynthetic pathway. a, In the presence of a cofactor (S-adenosylmethionine, SAM), the protein PylB catalyses the conversion of l-lysine to 3-methyl-d-ornithine, a molecular-rearrangement reaction. b, PylC then catalyses the ATP-dependent combination of 3-methyl-d-ornithine with another l-lysine to make 3-methyl-d-ornithyl-l-lysine (ATP is an energy-carrying cofactor). c, d, Finally, PylD catalyses an oxidative deamination reaction (in which an NH2 group is eliminated as ammonia, NH3), which is followed by cyclization and dehydration steps to yield l-pyrrolysine. It is not currently clear whether PylD catalyses the transformation shown in d, or whether this is a spontaneous process. Fragments of the molecules are colour-coded to make the reactions easier to follow.
